hsa-miR-1236-5p
Homo sapiens, miRTarBase

Content: experimentally tested microRNA to target interactions; genes are those of the organism named

Weak evidence from HITS-CLIP, PMID 19536157 (3):
- INSYN2B (inhibitory synaptic factor family member 2B)
- MED28 (mediator complex subunit 28)
- SACK1F (scaffolding CK1 anchoring protein F)

Weak evidence from HITS-CLIP, PMID 23824327 (3):
LPP, UPF3A, CCNG1

Weak evidence from PAR-CLIP, PMID 20371350 (7):
OTUD7B UBE2V1 CCDC88C OR9Q1 PEDS1-UBE2V1 PIGP PEDS1

Weak evidence from PAR-CLIP, PMID 21572407 (6):
CAMSAP2, CTTNBP2NL, GTPBP2, KLHL27, ZBTB4, ZNF75A

Weak evidence from PAR-CLIP, PMID 22012620 (6):
- DCP2 (decapping mRNA 2)
- FAM241A (family with sequence similarity 241 member A)
- POLR1F (RNA polymerase I subunit F)
- RAB32 (RAB32, member RAS oncogene family)
- RABGAP1 (RAB GTPase activating protein 1)
- SOD2 (superoxide dismutase 2)

Weak evidence from PAR-CLIP, PMID 22100165 (1):
- TEX261 (testis expressed 261)

Weak evidence from PAR-CLIP, PMID 23446348 (3):
- CLIC4 (CLIC family member 4)
- SRM (spermidine synthase)
- ZNF12 (zinc finger protein 12)

Weak evidence from PAR-CLIP, PMID 23592263 (14):
- GSE1 (Gse1 coiled-coil protein)
- TUBB2A (tubulin beta 2A class IIa)
- ZFYVE21 (zinc finger FYVE-type containing 21)
- C8orf58 (chromosome 8 open reading frame 58)
- PRSS16 (serine protease 16)
- USP22 (ubiquitin specific peptidase 22)
- H3-5 (H3.5 histone)
- LYPLA2 (lysophospholipase 2)
- H3-3B (H3.3 histone B)
- AKAP11 (A-kinase anchoring protein 11)
- ZFP1 (ZFP1 zinc finger protein)
- PEBP1 (phosphatidylethanolamine binding protein 1)
- RBBP8 (RB binding protein 8, endonuclease)
- ADPRHL1 (ADP-ribosylhydrolase like 1)

Weak evidence from PAR-CLIP, PMID 24398324 (1):
- TXNIP (thioredoxin interacting protein)

Weak evidence from PAR-CLIP, PMID 26701625 (11):
- ACBD7 (acyl-CoA binding domain containing 7)
- ADGRG1 (adhesion G protein-coupled receptor G1)
- ARHGDIA (Rho GDP dissociation inhibitor alpha)
- CAPS (calcyphosine)
- DCBLD2 (discoidin, CUB and LCCL domain containing 2)
- EREG (epiregulin)
- IST1 (IST1 factor associated with ESCRT-III)
- NIBAN2 (niban apoptosis regulator 2)
- PTPA (protein phosphatase 2 phosphatase activator)
- SH3GL1 (SH3 domain containing GRB2 like 1, endophilin A2)
- SLC6A17 (solute carrier family 6 member 17)

Weak evidence from PAR-CLIP, PMID 27292025 (4):
- ATP6V1E1 (ATPase H+ transporting V1 subunit E1)
- RETSAT (retinol saturase)
- RPS6KL1 (ribosomal protein S6 kinase like 1)
- TMEM63C (transmembrane protein 63C)
